Subunit: CLCN3
Organism: Homo sapiens

Complexes listed under this subunit:
CLCN3 x2 [PDB; PDB:9do0, PDB:9dnw]
CLCN3 x2, TMEM9 x2 [PDB; PDB:9dnz, PDB:9dny, PDB:9dnx]